Putative signaling pathway involved in radiation-induced salivary gland dysfunction
Sensitivity of Salivary Glands to Radiation. O. Grundmann, et al. J Dent Res. 2009 Oct;88(10):894-903. PMC2882712, F3

Putative signaling pathway involved in radiation-induced salivary gland dysfunction. In general, activation of Akt occurs through the binding of growth factors (GF) to their specific receptor (reviewed in () and, in salivary acinar cells, requires the activation of PI-3 kinase (combined p85 and p110 subunits) (). An important molecule that regulates the DNA damage response is p53, and negative regulation of p53 protein levels by Akt is mediated via activation of the Murine Double Minute Clone 2 (MDM2). p53 activation following radiation leads to apoptosis of salivary acinar cells (arrows mark activated caspase-3-positive cells) and subsequent loss of function. It is probable that other pathways (right-side icon) regulating the apoptotic response, discussed in the section “Other Pathways Involved in Radiation Damage”, could play a role in radiation-induced salivary gland dysfunction. In addition, other factors (left-side icon), such as autophagy, necrosis, senescence, etc., could be involved in DNA damage, leading to loss of function.
